Organism: Yersinia pestis bv. Antiqua (strain Angola)

Sub-pathway: phosphatidylethanolamine from CDP-diacylglycerol
Step 2 of 2: Phosphatidylserine decarboxylase proenzyme, gene psd (YpAngola_A0710), UniProt A9QYP0, EC 4.1.1.65
  a 1,2-diacyl-sn-glycero-3-phospho-L-serine + H(+) = a 1,2-diacyl-sn-glycero-3-phosphoethanolamine + CO2 [RHEA:20828]
  Cofactors: pyruvate
  Location: Cell membrane; Peripheral membrane protein
  Evidence for the pathway: by sequence model

Pathway: phosphatidylethanolamine biosynthesis (phospholipid metabolism) in Yersinia pestis bv. Antiqua (strain Angola).
